Category: Anemia, Hemolytic
Organism: Homo sapiens
Source: DisGeNet, disease

Members (12):
EIF2AK1, EPO, G6PD, GCLC, GPI, GSR, HMOX1, IFNA2, ITPA, SLC4A1, SPTB, TPI1